Curated chemical-gene interactions, Comparative Toxicogenomics Database
Organism: organism not stated

The compound results in decreased activity of protein:
- FAAH (PMID 17314320)

The compound results in decreased expression of protein:
- FAAH (PMID 18534634)

Interactions in context:
- the compound binds to and results in increased carbamoylation of FAAH protein (PMID 21899370)

Effects on cell and tissue processes:
- capsazepine inhibits the reaction [the compound results in decreased social behavior] (PMID 29169961)
- the compound results in decreased social behavior (PMID 29169961)

Compound: cyclohexyl carbamic acid 3'-carbamoylbiphenyl-3-yl ester (MeSH C500528)
